MNXR203194: reaction in the MetaNetX namespace

Reaction: 2 H(+) + 4-amino-2,6-dinitrotoluene + 2 NADPH = 4-amino-2-hydroxylamino-6-nitrotoluene + 2 NADP(+) + H2O
Mass and charge balanced.
Compounds:
- H(+) (MNXM1; mnx:PROTON), H, charge 1, SMILES [H+]
- 4-amino-2,6-dinitrotoluene (MNXM3497; chebi:77424), C7H7N3O4, charge 0, SMILES CC1=C([N+](=O)[O-])C=C(N)C=C1[N+](=O)[O-]
- NADPH (MNXM738702; chebi:57783), C21H26N7O17P3, charge -4, SMILES NC(=O)C1=CN([C@@H]2O[C@H](COP(=O)([O-])OP(=O)([O-])OC[C@H]3O[C@@H](N4C=NC5=C4N=CN=C5N)[C@H](OP(=O)([O-])[O-])[C@@H]3O)[C@@H](O)[C@H]2O)C=CC1
- 4-amino-2-hydroxylamino-6-nitrotoluene (MNXM5539; chebi:20307), C7H9N3O3, charge 0, SMILES CC1=C([N+](=O)[O-])C=C(N)C=C1NO
- NADP(+) (MNXM5; chebi:58349), C21H25N7O17P3, charge -3, SMILES NC(=O)C1=CC=C[N+]([C@@H]2O[C@H](COP(=O)([O-])OP(=O)([O-])OC[C@H]3O[C@@H](N4C=NC5=C4N=CN=C5N)[C@H](OP(=O)([O-])[O-])[C@@H]3O)[C@@H](O)[C@H]2O)=C1
- H2O (WATER; mnx:WATER), H2O, charge 0, SMILES [H]O[H]

The same reaction in each source database:
- Rhea 80495: 4-amino-2,6-dinitrotoluene + 2 NADPH + 2 H(+) = 4-amino-2-hydroxylamino-6-nitrotoluene + 2 NADP(+) + H2O
